enabled by hps6 Xenopus
Organism: Xenopus tropicalis
Type: Gene Ontology causal activity model

Activities in causal order:
1. activity of hps6 [PMID 27595926]
   is causally upstream of or within step 2 (pigment metabolic process involved in developmental pigmentation) [PMID 27595926]
2. pigment metabolic process involved in developmental pigmentation
   occurs in: epidermis [PMID 27595926]

Gene products: hps6